Polyamine biosynthetic process (Dmel)
GO-CAM causal activity model. Organism: Drosophila melanogaster.
There are 2 paralogs: Odc1, Odc2

Activities:
1. ornithine decarboxylase activity, enabled by Odc1 [sequence similarity: GO_REF:0000024]
   L-ornithinium(1+) => 1,4-butanediammonium [GO_REF:0000024]
   occurs in: cytosol [GO_REF:0000111]
   part of: putrescine biosynthetic process [PMID 34517941]

2. adenosylmethionine decarboxylase activity, enabled by SamDC [sequence similarity: GO_REF:0000024]
   occurs in: cytosol [GO_REF:0000024]
   output: S-adenosylmethioninaminium
   part of: spermine biosynthetic process [GO_REF:0000024]

3. adenosylmethionine decarboxylase activity, enabled by SamDC [sequence similarity: GO_REF:0000024]
   occurs in: cytosol [GO_REF:0000024]
   output: S-adenosylmethioninaminium
   part of: spermidine biosynthetic process [GO_REF:0000024]

4. spermidine synthase activity, enabled by SpdS [sequence similarity: GO_REF:0000024]
   1,4-butanediammonium + S-adenosylmethioninaminium => spermidine(3+)
   occurs in: cytosol [GO_REF:0000024]
   part of: spermidine biosynthetic process [DOI:10.1016/j.genrep.2021.101269]

5. spermine synthase activity, enabled by Sms [mutant phenotype: PMID 29097652]
   spermidine(3+) + S-adenosylmethioninaminium => spermine(4+) [PMID 29097652]
   occurs in: cytosol [GO_REF:0000024]
   part of: spermine biosynthetic process [PMID 29097652]

Gene products: Odc1, SamDC, Sms, SpdS